Relations of Homo sapiens TMED1 in Comparative Toxicogenomics Database, through Pathway Commons

TMED1 is affected by 4,4'-sulfonyldiphenol [PMID 34186270]; Bisphenol B [PMID 34186270]; N(alpha)-methyl-L-tryptophan [PMID 31054353]; cytarabine [PMID 21198554]; ivermectin [PMID 32959892]; propanal [PMID 26079696]; valproic acid [PMID 19136453, 23179753, 25979313, 29154799]; vorinostat [PMID 22083351].